SLC9A1: innate immunity interactions
Curated in InnateDB. Organism: Homo sapiens.

ARRB1 interacts with SLC9A1 (physical association). affinity chromatography technology, PMID 20855896; anti bait coimmunoprecipitation, epithelial cell, embryonic kidney cell line, PMID 20855896
CHP2 physically interacts with SLC9A1 (physical interaction). biophysical, PMID 16710297; pull down, PMID 12576672; x-ray crystallography, PMID 16710297
NEDD4 interacts with SLC9A1 (physical association). affinity chromatography technology, PMID 20855896; anti bait coimmunoprecipitation, epithelial cell, embryonic kidney cell line, PMID 20855896
SLC9A1 interacts with CA2 (physical association). affinity chromatography technology, PMID 12138085; anti tag coimmunoprecipitation, epithelial cell, ovary cell line, PMID 12138085; anti tag coimmunoprecipitation, epithelial cell, ovary cell line, PMID 16475831
SLC9A1 interacts with CHP1 (physical association). affinity chromatography technology, PMID 8901634; affinity chromatography technology, PMID 11350981; affinity chromatography technology, PMID 12576672; pull down, PMID 8901634; two hybrid, PMID 11696366
SLC9A1 interacts with TESC (physical association). affinity chromatography technology, PMID 11696366; two hybrid, PMID 11696366; pull down, fibroblast, PMID 11696366
SLC9A1 physically interacts with CHP1 (physical interaction). pull down, PMID 8901634; far western blotting, PMID 11350981; pull down, PMID 12576672